CSF2: pathway-derived functional interactions
Reactome functional interaction network. Organism: Homo sapiens.

- CSF2 acts on [activation, catalysis] HRAS, KRAS, NRAS.
- CSF2 acts on [activation, same complex, shared input] STAT5A, STAT5B.
- CSF2 acts on [activation] MAPK1, MAPK3, STAT1, STAT3.
- CSF2 acts on and is acted on by [activation, catalysis] PRKACA.
- CSF2 acts on and is acted on by [activation] PRKACB, PRKACG.
- CSF2 acts on and is acted on by [catalysis, same complex, shared input] CSF2RA, CSF2RB, JAK2.
- CSF2 acts on and is acted on by [catalysis, shared input] IL3, IL3RA, IL5, IL5RA.
- CSF2 is acted on by [expression control] BATF, BCL11A, EP300, ETS1, ETS2, IRF4, JUND, MEF2A, MEF2C, NFKB1, POU2F1, REL, RELA, SIX5, SP1, SPI1, TCF12, ZEB1.
- CSF2 is functionally linked, without direction, to [same complex, shared input] GAB2, GRB2, IKBKB, INPP5D, INPPL1, ITGA9, ITGB1, LYN, PIK3CA, PIK3CB, PIK3CD, PIK3R1, PTPN11, PTPN6, SDC2, SHC1, SOS1, SYK, YWHAZ.